Translation inhibitors in chronically activated PDGFRA cells
Organism: Homo sapiens. WikiPathways WP4566.
Classified as: glioma pathway; translation initiation pathway

Chronic stimulation of the PDGFRA receptor results in decreased phosphorylation of RSK1/2 and S6K1/2, which subsequently impairs the phosphorylation of S6 ribosome protein and associated ribosome biogenesis and 5′ TOP mRNA translation. The phosphorylation of 4EBP1 and PDCD4 are suppressed, which subsequently limits the components of the eIF4F complex (eIF4E and eIF4A) from joining into the complex. In addition, the phosphorylation of the translation initiation factor eIF4B is also decreased. These changes result in a suppressed CAP-dependent translation initiation in cells with chronic stimulated PDGFRA signaling compared with acute stimulated ones.

Based on figure S7 from Zhou et al. Protein phosphorylation sites were added based on information from PhosphoSitePlus (R), www.phosphosite.org.

Steps of the pathway (the order is not curated; it follows the arrows of the diagram):
1. AZD8055 -| MTOR
2. (MAP2K4, MAP2K5, MAP2K6, MAP2K7) -> (MAPK9, MAPK10, MAPK8)
3. (MAPK9, MAPK10, MAPK8) -> (RPS6KA1, RPS6KA2)
4. (MAPK9, MAPK10, MAPK8) -> RPS6KB1 {P at Thr412}
5. (MAP2K3, MAP2K6) -> MAPK14
6. PIK3CA:PIK3CB:PIK3R1:PIK3R2:PIK3R3:PIK3CG complex -> PDK1
7. PDK1 -> (AKT1, AKT2, AKT3)
8. PDK1 -> (RPS6KA1, RPS6KA2)
9. PDK1 -> RPS6KB1 {P at Thr412}
10. (AKT1, AKT2, AKT3) -> RPTOR
11. RPTOR -> (RPS6KA1, RPS6KA2)
12. RPTOR -> RPS6KB1 {P at Thr412}
13. RPTOR -> RPS6KB2
14. (MAP2K1 {P at Ser222, P at Ser218}, MAP2K2 {P at Ser222, P at Ser226}) -> (MAPK1 {P at Thr185, P at Tyr187}, MAPK3 {P at Tyr204, P at Thr202})
15. (MAPK1 {P at Thr185, P at Tyr187}, MAPK3 {P at Tyr204, P at Thr202}) -> (RPS6KA1, RPS6KA2)
16. (PDCD4, EIF4A1, EIF4A2) -> EIF4G3:EIF4G1:EIF4A1:EIF4A2:EIF4E complex
17. EIF4G3:EIF4G1:EIF4A1:EIF4A2:EIF4E complex -> EIF4G3:EIF4G1:EIF4A1:EIF4A2:EIF4E:EIF4B {P at Ser406} complex
18. EIF4G3:EIF4G1:EIF4A1:EIF4A2:EIF4E:EIF4B {P at Ser406} complex -> Translation initiation (dashed line)
19. 4EGI-1 -| EIF4G3:EIF4G1:EIF4A1:EIF4A2:EIF4E complex
20. LY2584702 -| RPS6KB1 {P at Thr412}
21. LY2584702 -| RPS6KB2
22. PDCD4 -> PDCD4 {P at Ser67, P at Ser457} (catalysed by RPS6KB1 {P at Thr412}, (AKT1, AKT2, AKT3), (RPS6KA1, RPS6KA2))
23. PDCD4 {P at Ser67, P at Ser457} -> PDCD4
24. PDCD4 {P at Ser67, P at Ser457} -> Degradation
25. (EIF4EBP1, EIF4E) -| EIF4EBP1 {P at Thr37, P at Thr46, P at Ser70} (catalysed by (RPS6KA4, RPS6KA5), (MAPK1 {P at Thr185, P at Tyr187}, MAPK3 {P at Tyr204, P at Thr202}), PRKCA, MAPK14, RPTOR, CSNK2A1)
26. (EIF4EBP1, EIF4E) -> EIF4G3:EIF4G1:EIF4A1:EIF4A2:EIF4E complex
27. EIF4EBP1 {P at Thr37, P at Thr46, P at Ser70} -> (EIF4EBP1, EIF4E)
28. RPS6 => RPS6 {P at Ser235, P at Ser236} (catalysed by (RPS6KA1, RPS6KA2), PRKACA, PRKCD, RPS6KB1 {P at Thr412}, RPS6KB2, (AKT1, AKT2, AKT3); promoted by PRKCA)
29. RPS6 {P at Ser235, P at Ser236} -> RPS6
30. RPS6 {P at Ser235, P at Ser236} -> [5' TOP mRNA translation]
31. EIF4B {P at Ser406} -> EIF4B
32. EIF4B {P at Ser406} -> EIF4G3:EIF4G1:EIF4A1:EIF4A2:EIF4E:EIF4B {P at Ser406} complex
33. EIF4B -> EIF4B {P at Ser406} (catalysed by (PIM1, PIM2), RPS6KB2, RPS6KB1 {P at Thr412}, (RPS6KA1, RPS6KA2))

Gene products (46): PRKCD, MAPK14, MAP2K4, RPS6KA1, RPS6, RPS6KA4, RPS6KB1, PIM1, PDK1, RPS6KB2, AKT1, PDCD4, MTOR, RPTOR, MAP2K1, MAPK1, MAPK3, MAP2K2, PIK3CA, PIK3CB, PIK3R1, PIK3R2, PIK3R3, PIK3CG, MAP2K5, MAP2K6, MAP2K7, MAPK9, MAPK10, MAPK8, MAP2K3, PRKCA, RPS6KA5, CSNK2A1, PRKACA, RPS6KA2, AKT2, AKT3, EIF4EBP1, EIF4E, EIF4A1, EIF4A2, EIF4G3, EIF4G1, PIM2, EIF4B

Small molecules: AZD8055, 4EGI-1, LY2584702

Linked pathways: 5' TOP mRNA translation
Diagram labels: Acute; Chronic; CAP dependent translation
Notes on components:
- EIF4G1: TrEMBL accession number O43177 refers to same protein.
References:
- Hornbeck PV et al. (2015) PhosphoSitePlus, 2014: mutations, PTMs and recalibrations. Nucleic Acids Res. PMID 25514926
- Zhou S et al. (2018) Chronic platelet-derived growth factor receptor signaling exerts control over initiation of protein translation in glioma. Life Sci Alliance. PMID 30456354